Possible Homo sapiens genes, matched automatically to the figure's text: IFNG, JAK2, TYK2, IFITM2, IFI35, IFIT3, BAX, IFITM1

Caption: The interferon signaling pathway as differentially regulated by ZIKV and HCMV in maternal-decidual and fetus-derived chorionic villus tissues. Pathway enrichment of differentially expressed genes (FDR of <0.1) in decidual tissue (A) and placental villus (B) was carried out with ingenuity pathway analysis (IPA). Gene upregulation is depicted in shades of red, from white (not significantly changed, to dark red (highly upregulated).
Paper: Zika Virus Infects Early- and Midgestation Human Maternal Decidual Tissues, Inducing Distinct Innate Tissue Responses in the Maternal-Fetal Interface. Yiska Weisblum, et al. J Virol. 2017 Feb 15;91(4):e01905-16. PMC5286880, F5
Pathway figure: Interferon signaling pathway as differentially regulated by ZIKV and HCMV in maternal-decidual and fetus-derived chorionic villus tissues
